Pathway figure: WNT signaling model
Paper: Effect of Linearization in a WNT Signaling Model. C. F. Ciușdel, et al. Comput Math Methods Med. 2019;2019:8461820. PMC6590595, F1
Possible Homo sapiens genes, matched automatically to the figure's text: APC, GSK3B, CTNNB1

Caption: Overview of the WNT signaling model. The WNT signaling pathway model contains 7 WNT ligands, 7 FZD receptors, 2 LRP coreceptors, and 40 readouts.
